15-Hydroxy-11 alpha,9 alpha-(epoxymethano)prosta-5,13-dienoic Acid
Canis lupus familiaris, Comparative Toxicogenomics Database, MeSH D019796

Effects on cell and tissue processes:
- 15-Hydroxy-11 alpha,9 alpha-(epoxymethano)prosta-5,13-dienoic Acid results in increased regulation of blood pressure, in Lung, Blood Vessels (PMID 11334556)
- Alprostadil promotes the reaction [15-Hydroxy-11 alpha,9 alpha-(epoxymethano)prosta-5,13-dienoic Acid results in increased regulation of blood pressure], in Lung, Blood Vessels (PMID 11334556)
- beraprost inhibits the reaction [15-Hydroxy-11 alpha,9 alpha-(epoxymethano)prosta-5,13-dienoic Acid results in increased regulation of blood pressure], in Lung, Blood Vessels (PMID 11334556)
- Nifedipine promotes the reaction [15-Hydroxy-11 alpha,9 alpha-(epoxymethano)prosta-5,13-dienoic Acid results in increased regulation of blood pressure], in Lung, Blood Vessels (PMID 11334556)
- Nitroglycerin inhibits the reaction [15-Hydroxy-11 alpha,9 alpha-(epoxymethano)prosta-5,13-dienoic Acid results in increased regulation of blood pressure], in Lung, Blood Vessels (PMID 11334556)
- 15-Hydroxy-11 alpha,9 alpha-(epoxymethano)prosta-5,13-dienoic Acid results in decreased regulation of heart rate, in Heart (PMID 11334556)
- 15-Hydroxy-11 alpha,9 alpha-(epoxymethano)prosta-5,13-dienoic Acid results in increased vasoconstriction, in Lung (PMID 10910494, 8512111)
- 15-Hydroxy-11 alpha,9 alpha-(epoxymethano)prosta-5,13-dienoic Acid results in increased vasoconstriction, in Lung, Blood Vessels (PMID 8397178, 8456993)
- 15-Hydroxy-11 alpha,9 alpha-(epoxymethano)prosta-5,13-dienoic Acid results in increased vasoconstriction, in Coronary Vessels (PMID 10604953)
- 15-Hydroxy-11 alpha,9 alpha-(epoxymethano)prosta-5,13-dienoic Acid results in increased vasoconstriction, in Pulmonary Artery (PMID 11334556)
- beraprost inhibits the reaction [15-Hydroxy-11 alpha,9 alpha-(epoxymethano)prosta-5,13-dienoic Acid results in increased vasoconstriction], in Pulmonary Artery (PMID 11334556)
- Irbesartan inhibits the reaction [15-Hydroxy-11 alpha,9 alpha-(epoxymethano)prosta-5,13-dienoic Acid results in increased vasoconstriction], in Coronary Vessels (PMID 10604953)
- Losartan inhibits the reaction [15-Hydroxy-11 alpha,9 alpha-(epoxymethano)prosta-5,13-dienoic Acid results in increased vasoconstriction], in Coronary Vessels (PMID 10604953)
- [Propofol co-treated with 15-Hydroxy-11 alpha,9 alpha-(epoxymethano)prosta-5,13-dienoic Acid] results in increased vasoconstriction, in Lung (PMID 10910494, 11388533)
- 15-Hydroxy-11 alpha,9 alpha-(epoxymethano)prosta-5,13-dienoic Acid affects the reaction [Isoproterenol results in increased vasodilation], in Lung, Blood Vessels (PMID 8397178)
- 15-Hydroxy-11 alpha,9 alpha-(epoxymethano)prosta-5,13-dienoic Acid inhibits the reaction [Acetylcholine results in increased vasodilation], in Lung, Blood Vessels (PMID 8456993)
